ABCA1 (Homo sapiens): relations recorded in Comparative Toxicogenomics Database
This database curates links between chemicals and genes. Its gene-to-gene pairs are inferred by rule, often only because both genes are linked to the same chemical, so the cited papers may not show a direct effect.

ABCA1 catalyses a step that follows the step catalysed by ABCG1 [PMID 15983222, 20372816, 20655299, 22022523]; AGER [PMID 20372816]; AHR [PMID 20372816, 22234961]; APOA1 [PMID 12531903, 15983222, 20056921, 20655299, 22022523]; CETP [PMID 20372816]; CYP1A1 [PMID 20372816, 22234961]; CYP27A1 [PMID 12117727, 12531903, 15983222, 20372816, 20655299, 22022523]; CYP7A1 [PMID 20372816, 30709899]; DHCR24 [PMID 20372816, 23042211]; DHCR7 [PMID 15896653, 16446309, 20372816]; FDFT1 [PMID 17483544, 20372816]; HMGCR [PMID 20372816, 23063590]; IRS1 [PMID 10591678, 20372816]; LDLR [PMID 12477733, 20372816]; MVK [PMID 12477733, 20372816, 24073415]; NPC1 [PMID 15983222, 16174794, 20655299, 22022523]; PON1 [PMID 12615663, 20372816]; PPARG [PMID 12044893, 16946405, 20372816]; SREBF2 [PMID 16946405, 20372816, 33677747]; UBE2I [PMID 20372816, 33677747]; VDR [PMID 20372816, 25498546].
ABCA1 catalyses a step that precedes the step catalysed by ABCG5 [PMID 15696852, 20372816]; ABCG8 [PMID 15696852, 20372816]; APOA1 [PMID 19797938, 20372816, 23041272, 25204422]; CAV3 [PMID 19221014, 20372816]; CES1 [PMID 8049197, 11015575, 12773168, 15983222, 20655299, 22022523]; CYP11A1 [PMID 10888668, 11226075, 15983222, 16054388, 16199348, 19900470 and 2 more]; CYP27A1 [PMID 8078928, 8443234, 8496670, 9215552, 9660774, 11408283 and 10 more]; CYP3A4 [PMID 15983222, 20655299, 22022523]; CYP46A1 [PMID 14640697, 15983222, 19286353, 20655299, 22022523]; CYP7A1 [PMID 1175606, 7925343, 11013305, 12700418, 15696852, 15983222 and 2 more]; FGF19 [PMID 20372816, 30996006]; FGFR4 [PMID 15750181, 15983222, 20655299, 22022523]; LCAT [PMID 4847537, 10655069, 11435418, 11966470, 12600718, 15983222 and 2 more]; LDLR [PMID 16477808, 20372816]; MIR125A [PMID 20372816, 33952798]; MSR1 [PMID 20372816]; PON1 [PMID 16229851, 16331452, 20372816]; SCARB1 [PMID 16030523, 17533223, 21291703]; TMEM97 [PMID 15983222, 18070364, 20655299, 22022523].
ABCA1 changes the state of APOA1 [PMID 14559902, 15280376, 15994327, 16030523, 16968945, 17095732 and 3 more]; BID [PMID 16030523, 20972769]; CASP3 [PMID 15983222, 20655299, 22022523, 28275691, 35385781]; CLEC4E [PMID 15983222, 20655299, 22022523, 26296894]; NR1I3 [PMID 15983222, 16051528, 20655299, 22022523]; PPARA [PMID 11779144, 15983222, 20655299, 22022523]; PTK2 [PMID 15983222, 20655299, 22022523, 35385781]; RXRA [PMID 11779144, 15983222, 20655299, 22022523]; SREBF1 [PMID 15983222, 20655299, 22022523, 27324795]; SREBF2 [PMID 15983222, 20655299, 22022523, 27324795]; VDR [PMID 15983222, 16051528, 20655299, 22022523].
ABCA1 has its expression controlled by ADORA2A [PMID 23041272]; CGA [PMID 29366778]; HCAR2; IFNG; IGF1 [PMID 31226463]; INS [PMID 25932594]; MIR125A [PMID 33952798]; MIR200C [PMID 32417575]; MIR20A [PMID 32720422]; NOG [PMID 27188386]; NPC1 [PMID 20056921]; NR1H3 [PMID 10858438, 12359143, 12595494, 19710929, 23732298]; PARP1 [PMID 27026705]; PIK3CA [PMID 20453058]; PPARA [PMID 12595494, 18489776, 19710929, 21554872]; PPARG [PMID 12595494, 23041272]; SIRT6 [PMID 33952798]; TGFB1 [PMID 30165855]; TNF [PMID 30547786].
ABCA1 is affected by (-)-epigallocatechin 3-gallate [PMID 24165878]; (24S)-24-hydroxycholesterol [PMID 10858438, 12359143, 15148325, 16530456, 19126211]; 1-Oleoyl-2-acetyl-sn-glycerol [PMID 16118212]; 17beta-estradiol [PMID 20106945, 30165855, 31614463]; 2,2',4,4'-Tetrabromodiphenyl ether [PMID 35575305]; 2,6-di-tert-butyl-4-methylphenol [PMID 17070507]; 2-palmitoylglycerol [PMID 37199045]; 22-Hydroxycholesterol [PMID 15314095, 15381068, 16142410, 16184197, 16730733, 17478430 and 1 more]; 25-hydroxycholesterol [PMID 12595494, 16023994]; 27-Hydroxycholesterol [PMID 10858438, 12359143, 15148325, 17088262, 18356535, 18841091 and 3 more]; 3,3',4,4',5-pentachlorobiphenyl [PMID 21703328]; 3-aminobenzamide [PMID 27026705]; 4,4'-sulfonyldiphenol [PMID 30352284]; 5-aza-2'-deoxycytidine [PMID 31150806]; 8-Br-cAMP [PMID 17478430]; 9-cis-retinoic acid [PMID 10858438, 12359143, 16023994, 16184197, 17478430]; Aranidipine [PMID 16306803]; Archazolid B [PMID 25218289]; Arsenic Trioxide [PMID 16184197, 20339114, 20458559, 25424538]; CGP 52608 [PMID 28238834]; Copper [PMID 24690739]; DDT [PMID 25720399]; Dasatinib [PMID 20579391]; Docetaxel [PMID 19944135]; Eicosapentaenoic Acid [PMID 16730733].
ABCA1 is affected by GW 3965 [PMID 15633131, 16107141, 17449538, 18841091, 19426978, 23732298 and 3 more]; GW 4064 [PMID 31437187]; GW 501516 [PMID 19201410]; GW 6471 [PMID 21554872]; GW 9662 [PMID 23041272]; L-ascorbic acid [PMID 17639512, 25932594]; Licochalcone B [PMID 33647349]; Mercury [PMID 23920476]; N-[2-(4-bromocinnamylamino)ethyl]isoquinoline-5-sulfonamide [PMID 16306803]; N-acetyl-L-cysteine [PMID 31150806]; NS-398 [PMID 19035488]; Niacin [PMID 15037193, 18602814, 19797938, 20303128]; Nicotine [PMID 30036686]; Nicotinic acid [PMID 15037193, 18602814, 19797938, 20303128]; O-methyleugenol [PMID 32234424]; Omeprazole [PMID 20060385]; Pitavastatin [PMID 21554872]; Resveratrol [PMID 16901463, 20372816, 23041272, 24165878]; Ro 31-8220 [PMID 15037193]; Rosiglitazone [PMID 15183127, 16386711, 22240665, 25932594]; S-(1,2-dichlorovinyl)-L-cysteine [PMID 35811015]; Trolox [PMID 17070507]; Vincristine [PMID 19944135]; Zinc deficiency [PMID 22171008]; acetylsalicylic acid [PMID 15037193, 20137092].
ABCA1 is affected by aflatoxin B1 [PMID 20106945, 22100608, 30157460]; all-trans-retinoic acid [PMID 16505366, 23724009, 30709899]; amentoflavone [PMID 34599948]; amiodarone [PMID 29248575]; arachidonic acid [PMID 16118212]; atorvastatin [PMID 15183127, 16386711]; azoxystrobin [PMID 33512557]; beauvericin [PMID 31100301]; benzo[a]pyrene [PMID 19770486, 20106945, 21632981, 26238291, 27901495, 32234424]; bexarotene [PMID 25932594]; bezafibrate [PMID 12595494, 19201410]; bis(2-ethylhexyl) phthalate [PMID 37536456]; bisphenol A [PMID 25270620, 27502578, 28859904, 30352284, 30816183, 32156529]; butan-1-ol [PMID 16118212, 29432896]; cadmium atom [PMID 35301059]; calcitriol [PMID 16002434]; carbamazepine [PMID 25979313]; chromium atom [PMID 18602814]; clofibrate [PMID 14690017, 17961437, 21554872]; colforsin daropate hydrochloride [PMID 37536456]; copper(II) sulfate [PMID 19549813]; curcumin [PMID 33952798]; cyclosporin A [PMID 17016853, 19770486, 20106945, 25562108, 32253466]; daidzein [PMID 16963248]; dexamethasone [PMID 25932594].
ABCA1 is affected by diallyl trisulfide [PMID 34995734]; dibutyl phthalate [PMID 32417575]; dioxygen [PMID 24236059, 26516004, 27103661, 32720422]; disodium selenite [PMID 24383545]; disulfiram [PMID 24690739]; dorsomorphin [PMID 27188386]; efonidipine hydrochloride [PMID 16306803]; enniatin [PMID 31100301]; ethanol [PMID 17478430, 26220516, 31226463]; ezetimibe [PMID 16177187]; fatty acid [PMID 16118212]; fenofibrate [PMID 19201410]; fenpyroximate [PMID 33512557]; fingolimod hydrochloride [PMID 20056921]; fluoxetine [PMID 37386098]; folic acid [PMID 21867686, 24657277]; fonofos [PMID 22847954]; gemfibrozil [PMID 19201410]; genistein [PMID 16963248, 18847459]; glycerol 2-phosphate [PMID 25932594]; glycitein [PMID 16963248]; glycolaldehyde [PMID 15983222]; glyoxal [PMID 15983222]; hexachlorocyclohexane [PMID 24356939]; hexadecanoic acid [PMID 19710929, 30547786].
ABCA1 is affected by isosilybin A [PMID 26729088]; lansoprazole [PMID 20060385]; linoleic acid [PMID 16118212, 19710929]; lipopolysaccharide [PMID 18192897, 25613284, 35811015]; lithocholic acid [PMID 15883047]; lovastatin [PMID 19260826]; malonaldehyde; mastoparan [PMID 16118212]; methotrexate [PMID 19035488, 21232092, 24657277]; methylmercury chloride [PMID 28001369]; methylmercury compound [PMID 23920476]; nickel dichloride [PMID 17312168]; obeticholic acid [PMID 27939613]; oleic acid [PMID 16118212, 30547786]; ozone [PMID 16183385, 27703007]; palbociclib [PMID 22869556]; palmitoleic acid [PMID 16118212]; pantoprazole [PMID 20060385]; paracetamol [PMID 21420995, 29067470]; paraoxon [PMID 25250848]; parathion [PMID 22847954]; perfluorobutanesulfonic acid [PMID 35337807]; perfluorobutyric acid [PMID 35337807]; perfluorodecanoic acid [PMID 35337807]; perfluorododecanoic acid [PMID 35337807].
ABCA1 is affected by perfluoroheptanoic acid [PMID 35337807]; perfluorohexanoic acid [PMID 35337807]; perfluorononanoic acid [PMID 29112762, 35337807]; perfluorooctane-1-sulfonic acid [PMID 21723365, 27153767, 32253466]; perfluorooctanesulfonamide [PMID 35337807]; perfluorooctanoic acid [PMID 32253466]; perfluoroundecanoic acid [PMID 35337807]; phenylmercury acetate [PMID 26272509, 27188386]; picoxystrobin [PMID 33512557]; pioglitazone [PMID 15381068, 16530456, 17961437, 19201410]; pirinixic acid [PMID 12595494, 18489776]; pitavastatin [PMID 21554872]; pravastatin [PMID 19461118]; propanal [PMID 26079696]; prostaglandin J2 [PMID 12595494]; prothioconazole [PMID 35048155]; quercetin [PMID 17639512, 21632981, 22711909, 24165878, 25204422]; rifampicin [PMID 15883047, 17088262]; rosuvastatin calcium [PMID 18192897]; rotenone [PMID 28374803, 33512557]; silibinin [PMID 26729088]; silicon dioxide [PMID 19073995, 23806026, 25351596]; silychristin [PMID 26729088]; simvastatin [PMID 16282522, 18270459, 19383813, 19461118, 21241519, 22120639 and 1 more]; sirolimus [PMID 17016853, 21865292].
ABCA1 is affected by sodium arsenite [PMID 21512104, 31150806]; sulfluramid [PMID 35337807]; sunitinib [PMID 31533062]; tacrolimus hydrate [PMID 17016853]; tamoxifen [PMID 27358406]; temozolomide [PMID 31758290]; terbufos [PMID 22847954]; tert-butyl hydroperoxide [PMID 15336504]; testosterone [PMID 33359661]; tetramethylpyrazine [PMID 28034800]; triacsin C [PMID 16118212]; tributylstannane [PMID 23824090, 24356939, 25932594, 27614199, 31006824, 35998708]; trichostatin A [PMID 24935251]; triphenyltin analog [PMID 35998708]; troglitazone [PMID 12759900]; valproic acid [PMID 23179753, 24489787, 24935251, 25716160, 25979313, 27188386 and 1 more]; vecuronium bromide [PMID 30036686]; vorinostat [PMID 27188386].
ABCA1 is in a complex with RORA.